oleandrin
Sus scrofa, Comparative Toxicogenomics Database, MeSH C021065

Oleandrin results in decreased activity of protein:
- ATP1A1 (PMID 28438630)

Oleandrin results in decreased cleavage of protein:
- CASP3 (PMID 28438630)

Effects on cell and tissue processes:
- oleandrin results in decreased induction by virus of host apoptotic process, in Testis, Epithelial Cells, Cell Line (PMID 28438630)
- oleandrin results in decreased positive regulation of viral life cycle, in Testis, Epithelial Cells, Cell Line (PMID 28438630)
